Pathway: flavonoid biosynthesis
Organism: Nicotiana tabacum (Common tobacco)

Class: Secondary metabolite biosynthesis

Member: Chalcone--flavanone isomerase, gene CHI, UniProt Q33DL3, EC 5.5.1.6
  a chalcone = a flavanone.
